RN7SKP203 (Homo sapiens): relations recorded in Comparative Toxicogenomics Database

RN7SKP203 is affected by S-(1,2-dichlorovinyl)-L-cysteine [PMID 35811015]; lipopolysaccharide [PMID 35811015].